Organism: Salinispora tropica (strain ATCC BAA-916 / DSM 44818 / JCM 13857 / NBRC 105044 / CNB-440)

Sub-pathway: 5-aminolevulinate from L-glutamyl-tRNA(Glu)
Step 1 of 2: Glutamyl-tRNA reductase, gene hemA (Strop_0356), UniProt A4X1U1, EC 1.2.1.70
  (S)-4-amino-5-oxopentanoate + tRNA(Glu) + NADP(+) = L-glutamyl-tRNA(Glu) + NADPH + H(+) [RHEA:12344]
  Function: Catalyzes the NADPH-dependent reduction of glutamyl-tRNA(Glu) to glutamate 1-semialdehyde (GSA).
  Evidence for the pathway: by sequence model
Step 2 of 2: Glutamate-1-semialdehyde 2,1-aminomutase, gene hemL (Strop_4100), UniProt A4XC73, EC 5.4.3.8
  (S)-4-amino-5-oxopentanoate = 5-aminolevulinate [RHEA:14265]
  Cofactors: pyridoxal 5'-phosphate
  Location: Cytoplasm
  Evidence for the pathway: by sequence model

Sub-pathway: coproporphyrinogen-III from 5-aminolevulinate
Step 4 of 4: Uroporphyrinogen decarboxylase, gene hemE (Strop_1532), UniProt A4X548, EC 4.1.1.37
  uroporphyrinogen III + 4 H(+) = coproporphyrinogen III + 4 CO2 [RHEA:19865]
  Location: Cytoplasm
  Evidence for the pathway: by sequence model

Pathway: protoporphyrin-IX biosynthesis (porphyrin-containing compound metabolism) in Salinispora tropica (strain ATCC BAA-916 / DSM 44818 / JCM 13857 / NBRC 105044 / CNB-440).
